Pathway figure: SUMOylation in the nuclear factor kappa-light-chain-enhancer of activated B cells (NFKB) pathway
Paper: The Function of SUMOylation and Its Role in the Development of Cancer Cells under Stress Conditions: A Systematic Review. Qi Zhao, et al. Stem Cells Int. 2020;2020:8835714. PMC7683158, Figure 3
Candidate Homo sapiens genes, from OCR of the figure and alias matching: IK, PIAS4, SENP2, ATM

Caption: SUMOylation in the nuclear factor kappa-light-chain-enhancer of activated B cells (NF-κB) pathway. The NF-κB pathway is activated by DNA damage. Unlike the canonical NF-κB pathway, NF-κB signaling activated by genotoxicity requires ataxia-telangiectasia mutated (ATM) kinase, which results in the SUMOylation of NF-κB essential modulator (NEMO). Protein inhibitor of activated STAT 4 promotes the SUMOylation of NEMO and RIPK. After SUMOylation, NEMO and receptor-interacting serine/threonine-protein kinase 1 (RIPK) are subsequently ubiquitylated and can then translocate into the cytoplasm to form a complex to recruit transforming growth factor-beta-activated kinase 1 (TAK1). The TAK1 kinase phosphorylates the inhibitor of nuclear factor-κB (IκB) kinase alpha (IKKα) and IKKβ. Following IκBα phosphorylation, p65 and p50 are released and redistributed to nuclear and transcript target proteins. SUMOylation can decrease the NF-κB-dependent gene expression by stabilizing IκBα through competing with ubiquitylation and promoting the nuclear location of IκBα. SENP2 induced by the activated NF-κB pathway can deSUMOylate NEMO and inhibit the subsequent ubiquitylation.
